Organism: Lactobacillaceae
Source: RegPrecise 3
Regulator type: RNA regulatory element
Genomes: Leuconostoc mesenteroides subsp. mesenteroides ATCC 8293 (2 genes); Lactobacillus plantarum WCFS1 (2 genes); Lactobacillus johnsonii NCC 533 (6 genes); Lactobacillus acidophilus NCFM (2 genes); Pediococcus pentosaceus ATCC 25745 (2 genes); Lactobacillus sakei subsp. sakei 23K (2 genes); Lactobacillus delbrueckii subsp. bulgaricus ATCC BAA-365 (2 genes); Lactobacillus casei ATCC 334 (2 genes); Lactobacillus fermentum IFO 3956 (2 genes); Lactobacillus salivarius subsp. salivarius UCC118 (2 genes); Lactobacillus brevis ATCC 367 (2 genes); Lactobacillus helveticus DPC 4571 (2 genes); Lactobacillus reuteri JCM 1112 (2 genes); Lactobacillus rhamnosus GG (2 genes)

Regulated gene orthologs, most conserved first:
- hisS (Histidyl-tRNA synthetase (EC 6.1.1.21)): 14 of 14 genomes (LEUM_1310, lp_1981, LJ1392, LBA0935, PEPE_1116, LSA0863, LBUL_0812, LSEI_1527, LAF_0832, LSL_0852, LVIS_0735, lhv_1013, LAR_1731, LGG_01562)
- aspS (Aspartyl-tRNA synthetase (EC 6.1.1.12)): 14 of 14 genomes (LEUM_1309, lp_1980, LJ1391, LBA0936, PEPE_1115, LSA0864, LBUL_0813, LSEI_1526, LAF_0833, LSL_0853, LVIS_0736, lhv_1014, LAR_0695, LGG_01561)
- glnQ (ABC-type polar amino acid transport system, ATPase component): 1 of 14 genomes (LJ0753)
- glnH (glutamine ABC transporter solute-binding component): 1 of 14 genomes (LJ0754)
- glnM (glutamine ABC transporter permease component): 1 of 14 genomes (LJ0755)
- glnP (glutamine ABC transporter permease component): 1 of 14 genomes (LJ0756)

Regulog: T-box(Asp) - Lactobacillaceae
Biological process: Amino acid metabolism
Effector: Asp-tRNA
Regulator family: RF00230
